Curated chemical-gene interactions, Comparative Toxicogenomics Database
Organism: Homo sapiens

Interactions in context:
- the compound promotes the reaction [Serotonin binds to and results in increased activity of [HTR3A protein binds to HTR3A protein]] (PMID 17360702)
- the compound promotes the reaction [Serotonin binds to and results in increased activity of [HTR3A protein binds to HTR3B protein]] (PMID 17360702)

Compound: Pentanols (MeSH D000439)
